Type: peptide

Targets:
PrRP receptor [PRLHR] (agonist, partial agonist; pKi 5.1; human; PMID 12606605)
Y5 receptor [Npy5r] (agonist, full agonist; pKi 6.7; rat; PMID 8824284)
Y5 receptor [NPY5R] (agonist, full agonist; pKi 6.2; human; PMID 8824284)

Ligand: NPY-(18-36) (human, pig)